Set: NISHIMURA_AHG1-1_DN
Species: Arabidopsis thaliana
Database: PlantGSEA
Description: Lower level expressed in ahg1-1 (Table 3 PubmedID:17461784)

The phytohormone abscisic acid (ABA) regulates physiologically important stress and developmental responses in plants. To reveal the mechanism of response to ABA, we isolated several novel ABA-hypersensitive Arabidopsis thaliana mutants, named ahg ((A) under bar ABA-(h) under bar ypersensitive (g) under bar ermination). ahg1-1 mutants showed hypersensitivity to ABA, NaCl, KCl, mannitol, glucose and sucrose during germination and post-germination growth, but did not display any significant phenotypes in adult plants. ahg1-1 seeds accumulated slightly more ABA before stratification and showed increased seed dormancy. Map-based cloning of AHG1 revealed that ahg1-1 has a nonsense mutation in a gene encoding a novel protein phosphatase 2C (PP2C). We previously showed that the ahg3-1 mutant has a point mutation in the atPP2CA gene, which encodes another PP2C that has a major role in the ABA response in seeds (Yoshida et al., 2006b). The levels of AHG1 mRNA were higher in dry seeds and increased during late seed maturation - an expression pattern similar to that of ABI5. Transcriptome analysis revealed that, in ABA-treated germinating seeds, many seed-specific genes and ABA-inducible genes were highly expressed in ahg1-1 and ahg3-1 mutants compared with the wild-type. Detailed analysis suggested differences between the functions of AHG1 and AHG3. Dozens of genes were expressed more strongly in the ahg1-1 mutant than in ahg3-1. Promoter-GUS analyses demonstrated both overlapping and distinct expression patterns in seed. In addition, the ahg1-1 ahg3-1 double mutant was more hypersensitive than either monogenic mutant. These results suggest that AHG1 has specific functions in seed development and germination, shared partly with AHG3
Authors: Liming Lai and Xijin Ge
Collection: Literature

Genes (14):
- AT3G02120 (hydroxyproline-rich glycoprotein family protein)
- AT5G35940 (Mannose-binding lectin superfamily protein)
- AT5G48110 (Terpenoid cyclases/Protein prenyltransferases superfamily protein)
- AT5G54370 (Late embryogenesis abundant (LEA) protein-like protein)
- AT5G62340 (Plant invertase/pectin methylesterase inhibitor superfamily protein)
- ATBETAFRUCT4 (Glycosyl hydrolases family 32 protein)
- ATHB13 (Homeobox-leucine zipper protein family)
- CER1 (Fatty acid hydroxylase superfamily)
- FTM1 (Plant stearoyl-acyl-carrier-protein desaturase family protein)
- LHCA3 (PSI type III chlorophyll a/b-binding protein)
- MEE26 (hydroxyproline-rich glycoprotein family protein)
- PME5 (Pectin lyase-like superfamily protein)
- PSAG (photosystem I subunit G)
- sks15 (SKU5 similar 15)
